RHOT1
Type: protein
Organism: Homo sapiens
Identifier: Q8IXI2
Protein name: Mitochondrial Rho GTPase 1

Curated causal relations that act on it:
1. PINK1 (Serine/threonine-protein kinase PINK1, mitochondrial) destabilizes RHOT1 by phosphorylation at Ser156 (AKNLKNIsELFYYAQ).
  Evidence (PMID 22078885; Homo sapiens, HEK-293 cell): PINK1 phosphorylates Miro, a component of the primary motor/adaptor complex that anchors kinesin to the mitochondrial surface. The phosphorylation of Miro activates proteasomal degradation of Miro in a Parkin-dependent manner.
  Evidence (PMID 22078885; Homo sapiens, HEK-293 cell): PINK1 phosphorylates Miro, a component of the primary motor/adaptor complex that anchors kinesin to the mitochondrial surface. The phosphorylation of Miro activates proteasomal degradation of Miro in a Parkin-dependent manner. in Miro1, Ser156 (homologous to Ser182 in Drosophila) and Thr298, 299 (homologous to Ser324, 325 in Drosophila, Figure 6C).
  Evidence (PMID 28973175; Homo sapiens): PINK1 also phosphorylates Miro1 which targets Miro1 for degradation in a Parkin dependent manner.
2. PRKN (E3 ubiquitin-protein ligase parkin) destabilizes RHOT1 by ubiquitination.
  Evidence (PMID 24647965; Homo sapiens): We observe that Parkin efficiently ubiquitylates Miro1 at highly conserved lysine residues, 153, 230, 235, 330 and 572, upon phosphorylation by PINK1.